Regulatory changes in the pathway of glycolysis/gluconeogenesis
Isobaric Tags for Relative and Absolute Quantitation (iTRAQ)-Based Comparative Proteome Analysis of the Response of Ramie under Drought Stress. Xia An, et al. Int J Mol Sci. 2016 Oct;17(10):1607. PMC5085640, F8

Regulatory changes in the pathway of glycolysis/gluconeogenesis. Colored circle nodes correspond with the ramie genes detected in the isobaric tags for relative and absolute quantitation (iTRAQ) data. (a) upregulated or downregulated genes in leaves; (b) upregulated or downregulated genes in roots. The above network model is generated with a cytoscape web application, based on information gained from up to four levels of functional analysis: fold change of gene/protein, protein-protein interaction, Kyoto Encyclopedia of Genes and Genomes (KEGG) pathway enrichment, and biological process enrichment. Circle nodes: genes/proteins; rectangle nodes: KEGG pathway or biological process. Pathways are colored in a gradient color from yellow to blue; yellow indicates a lower p-value, and blue indicates a higher p-value. Biological processes are colored in red. In the case of fold change analysis, genes/proteins are colored in red (upregulation) and green (downregulation). A default confidence cutoff of 400 was used: interactions with a higher confident score are shown as solid lines between genes/proteins; dashed lines indicate otherwise.
